Regulon: caiF regulon
Species: Escherichia coli str. K-12 substr. MG1655
Database: Abasy Atlas
Regulator gene: b0034, DNA-binding transcriptional activator CaiF

Activated targets (10):
- caiT (b0040), L-carnitine:gamma-butyrobetaine antiporter: strong evidence
- fixX (b0044), putative ferredoxin possibly involved in anaerobic carnitine metabolism: strong evidence
- caiE (b0035), predicted acyl transferase: strong evidence
- caiD (b0036), crotonobetainyl-CoA hydratase: strong evidence
- caiC (b0037), carnitine-CoA ligase: strong evidence
- caiB (b0038), CaiB monomer: strong evidence
- caiA (b0039), crotonobetainyl-CoA reductase: strong evidence
- fixC (b0043), flavoprotein (electron transport), possibly involved in anaerobic carnitine metabolism: strong evidence
- fixB (b0042), predicted electron transfer flavoprotein, NAD/FAD-binding domain and ETFP adenine nucleotide-binding domain-like: strong evidence
- fixA (b0041), predicted elecron transfer flavoprotein subunit, ETFP adenine nucleotide-binding domain: strong evidence
